PGAM5: innate immunity interactions
Curated in InnateDB. Organism: Homo sapiens.

BMI1 physically associates with PGAM5 (physical association). coimmunoprecipitation, epithelial cell, prostate gland, PMID 24457600
RNF2 (RING1B) physically associates with PGAM5 (physical association). anti bait coimmunoprecipitation, epithelial cell, prostate gland, PMID 24457600
SUZ12 physically associates with PGAM5 (physical association). anti bait coimmunoprecipitation, epithelial cell, prostate gland, PMID 24457600